The Pyridyl-linked Hetero Hydrazone - H+/Cl- Symporter (PHH-HCS) Family (TC 2.B.131)

Transporter Classification Database family. Class 2: Electrochemical Potential-driven Transporters; subclass 2.B: Nonribosomally synthesized porters.

The Pyridyl-linked Hetero Hydrazone - H+/Cl- Symporter (PHH-HCS) Family Pyridyl-linked hetero hydrazones are highly efficient transmembrane HCl symporters. These compounds offer an appropriate HCl binding site through cooperative protonation, followed by recognition of chloride ions. HCl transport by these compounds inhibits the growth of different Gram-negative bacterial strains with high efficacy by affecting the cell envelope homeostasis. This specific class of compounds holds substantial promise in the ongoing pursuit of developing highly efficient antibacterial agents (Mondal et al. 2024).